5-methoxy-1,2-dimethyl-3-((4-nitrophenoxy)methyl)indole-4,7-dione
Homo sapiens, Comparative Toxicogenomics Database, MeSH C444919

5-methoxy-1,2-dimethyl-3-((4-nitrophenoxy)methyl)indole-4,7-dione results in decreased activity of protein:
- NQO1 (PMID 15896341)

Interactions in context:
- [RTKI cpd results in decreased activity of EGFR protein] which results in decreased susceptibility to 5-methoxy-1,2-dimethyl-3-((4-nitrophenoxy)methyl)indole-4,7-dione (PMID 20433816)
- 5-methoxy-1,2-dimethyl-3-((4-nitrophenoxy)methyl)indole-4,7-dione inhibits the reaction [NQO1 protein results in increased reduction of 17-(dimethylaminoethylamino)-17-demethoxygeldanamycin] (PMID 16825487)
- [5-methoxy-1,2-dimethyl-3-((4-nitrophenoxy)methyl)indole-4,7-dione results in decreased activity of NQO1 protein] which results in decreased abundance of tanespimycin (PMID 21156818)
- [5-methoxy-1,2-dimethyl-3-((4-nitrophenoxy)methyl)indole-4,7-dione results in decreased activity of NQO1 protein] which results in decreased abundance of tanespimycin metabolite (PMID 21156818)
- [5-methoxy-1,2-dimethyl-3-((4-nitrophenoxy)methyl)indole-4,7-dione results in decreased activity of NQO1 protein] which results in decreased susceptibility to tanespimycin (PMID 21156818)

Effects on cell and tissue processes:
- 5-methoxy-1,2-dimethyl-3-((4-nitrophenoxy)methyl)indole-4,7-dione inhibits the reaction [[aristolochic acid I results in increased cellular response to DNA damage stimulus] which results in increased abundance of 7-(deoxyadenosin-N(6)-yl)aristolactam I analog], in Urinary Bladder, Cell Line, Tumor (PMID 33938965)
- 5-methoxy-1,2-dimethyl-3-((4-nitrophenoxy)methyl)indole-4,7-dione inhibits the reaction [beta-lapachone results in increased superoxide metabolic process], in Hep G2 Cells (PMID 25448047)
